PILRA
Organism: Homo sapiens
Protein name: Paired immunoglobulin-like type 2 receptor alpha

Ligands in cell-cell communication lists:
1. CD99 (CD99 antigen): listed by CellChatDB (via LIANA), CellChatDB v2, CellPhoneDB (via LIANA), CellPhoneDB v5, CellTalkDB, Cellinker (via LIANA), ConnectomeDB2025, ICELLNET v2, LIANA consensus, LRdb, NicheNet v2, connectomeDB2020; CD99 signalling; cell-cell contact; ligand-receptor; plasma membrane; secreted ligand; inferred from the human pair; PMID 18234675
2. MXRA5 (Matrix-remodeling-associated protein 5): listed by Cellinker (via LIANA), LIANA consensus, NicheNet v2
3. AXL (Tyrosine-protein kinase receptor UFO): listed by Cellinker (via LIANA)
4. CLEC4G (C-type lectin domain family 4 member G): listed by ConnectomeDB2025; PMID 24935926
5. COLEC12 (Collectin-12): listed by ConnectomeDB2025; PMID 22396535
6. FCAMR (High affinity immunoglobulin alpha and immunoglobulin mu Fc receptor): listed by Cellinker (via LIANA)
7. FCGR1A (High affinity immunoglobulin gamma Fc receptor I): listed by Cellinker (via LIANA)
8. NPDC1 (Neural proliferation differentiation and control protein 1): listed by ConnectomeDB2025; PMID 22396535
9. PIANP (PILR alpha-associated neural protein): listed by ConnectomeDB2025; PMID 21241660